EC 2.6.1.93: neamine transaminase (BRENDA)
Reaction: neamine + 2-oxoglutarate = 6'-dehydroparomamine + L-glutamate
Class: Transferases > Transferring nitrogenous groups > Transaminases
Synonyms: 6'-oxoglucosaminyl:L-glutamate aminotransferase, 6'-oxoparomamine aminotransferase, btrB, glutamate-6'-dehydroparomamine aminotransferase, kacL, Neo-18, neoB, neoN
BRENDA pathways: kanamycin biosynthesis
KEGG pathways: Biosynthesis of secondary metabolites
MetaCyc pathways: kanamycin biosynthesis; ribostamycin biosynthesis

Protein in Streptomyces fradiae: studied in [Huang 2007, Clausnitzer 2011]
Substrates and products in Streptomyces fradiae: 6'-dehydroparomamine + L-glutamate -> neamine + 2-oxoglutarate [Huang 2007, Clausnitzer 2011]
Function in Streptomyces fradiae: metabolism (Neo-18 is involved in neamine biosynthesis) [Huang 2007]
Molecular weight in Streptomyces fradiae: 48060 Da (Neo-18, calculated from amino acid sequence) [Huang 2007]; 48060 Da (Neo-18, electrospray ionization mass spectrometry) [Huang 2007]
Cloning in Streptomyces fradiae: expressed in Escherichia coli BL21(DE3) cells [Huang 2007]; expressed in Escherichia coli [Clausnitzer 2011]
Purification in Streptomyces fradiae: Ni2+-NTA resin column chromatography [Huang 2007]
Names used in Streptomyces fradiae: 6'-oxoglucosaminyl:L-glutamate aminotransferase [Huang 2007]; Neo-18 [Huang 2007]; neoB [Clausnitzer 2011]

Protein in Niallia circulans: studied in [Huang 2007]
Substrates and products in Niallia circulans: 6'-dehydroparomamine + L-glutamate -> neamine + 2-oxoglutarate [Huang 2007]
Function in Niallia circulans: metabolism (BtrB is involved in neamine biosynthesis) [Huang 2007]
Molecular weight in Niallia circulans: 52070 Da (BtrB, calculated from amino acid sequence) [Huang 2007]; 52070 Da (BtrB, electrospray ionization mass spectrometry) [Huang 2007]
Cloning in Niallia circulans: expressed in Escherichia coli BL21(DE3) cells [Huang 2007]
Purification in Niallia circulans: Ni2+-NTA resin column chromatography [Huang 2007]
Names used in Niallia circulans: 6'-oxoglucosaminyl:L-glutamate aminotransferase [Huang 2007]; btrB [Huang 2007]

Protein in Streptomyces kanamyceticus: studied in [Park 2011]
Substrates and products in Streptomyces kanamyceticus: 6'-dehydroparomamine + L-glutamate -> neamine + 2-oxoglutarate [Park 2011]
Cloning in Streptomyces kanamyceticus: expressed in Streptomyces venezuelae strain PAR [Park 2011]
Names used in Streptomyces kanamyceticus: 6'-oxoparomamine aminotransferase [Park 2011]; kacL [Park 2011]

Protein in Niallia circulans B3312 / Streptomyces fradiae NCIMB 8233: studied in [Huang 2007]
Substrates and products in Niallia circulans B3312 / Streptomyces fradiae NCIMB 8233: 6'-dehydroparomamine + L-glutamate -> neamine + 2-oxoglutarate [Huang 2007]

References:
[Huang 2007] Huang, F.; Spiteller, D.; Koorbanally, N.A.; Li, Y.; Llewellyn, N.M.; Spencer, J.B. Elaboration of neosamine rings in the biosynthesis of neomycin and butirosin (2007), ChemBioChem, 8, 283-288.
[Clausnitzer 2011] Clausnitzer, D.; Piepersberg, W.; Wehmeier, U.F. The oxidoreductases LivQ and NeoQ are responsible for the different 6-modifications in the aminoglycosides lividomycin and neomycin (2011), J. Appl. Microbiol., 111, 642-651.
[Park 2011] Park, J.; Park, S.; Nepal, K.; Han, A.; Ban, Y.; Yoo, Y.; Kim, E.; Kim, E.; Kim, D.; Sohng, J.; Yoon, Y. Discovery of parallel pathways of kanamycin biosynthesis allows antibiotic manipulation (2011), Nat. Chem. Biol., 7, 843-852.